Reaction: NADH + H+ + Adriamycin <-> Unknown + NAD+ (SABIO-RK)

Enterococcus faecalis: NADH peroxidase (EC 1.11.1.1), npr (P37062). Source: Quinone reductase reaction catalyzed by Streptococcus faecalis NADH peroxidase (PMID 7756294).
  NADH + H+ + Adriamycin => Unknown + NAD+; rate law Michaelis-Menten; pH 7.5, 25 °C; kcat/Km(Adriamycin) 3500 ± 100 M^-1 s^-1, kcat 1.2 ± 0.3 s^-1, Km(Adriamycin) 4e-05 ± 1.5e-05 M